Proposed mechanisms of HK-mediated Ca2+signaling in endothelial cells
High Molecular Weight Kininogen Activates B2 Receptor Signaling Pathway in Human Vascular Endothelial Cells. Dhaval Kolte, et al. J Biol Chem. 2011 Jul 15;286(28):24561-24571. PMC3137031, F5

Proposed mechanisms of HK-mediated Ca2+signaling in endothelial cells. The binding of HK (domains 3 and 5) to cytokeratin 1 (CK1), urokinase plasminogen activator receptor (uPAR) and complement C1q receptor (gC1qR) on endothelial cells is well established. Our novel findings suggest that in addition to these proteins, HK (through its BK sequence in domain 4) directly interacts with BK B2 (B2) receptors to regulate endothelial cell functions. HK-mediated stimulation of Gq-coupled B2 receptors on endothelial cells triggers the activation of PLC-IP3-DAG second messenger signaling pathway. IP3 acts on IP3 receptors (IP3-R) on the endoplasmic reticular (ER) membrane leading to mobilization of intracellular Ca2+ from the IP3-sensitive Ca2+ pool. An increase in [Ca2+]i activates eNOS and phospholipase A2 (PLA2) to NO and PGI2 production, respectively. The known inhibitors of B2 receptor signaling pathway block NO and PGI2 formation by uncoupling the upstream signaling steps involved in the synthesis of these mediators. Endothelial cell activation in response to HK also involves extracellular Ca2+ influx into cells, mainly through B2 receptor-operated (ROC) and/or store-operated (SOC) Ca2+ channels. Gd3+, a stretch-activated Ca2+ channel inhibitor and verapamil, a L-type voltage gated Ca2+ channel inhibitor, potentiate the HK-mediated increase in [Ca2+]i through a yet unidentified mechanism (?). The increase in [Ca2+]i in response to HK activates Ca2+-activated Cl− channels (ClCa), and the inhibition of these channels is associated with a decrease in HK-induced rise in [Ca2+]i.
